Reaction: glutathione + S-sulfocysteine = sulfate + S-Glutathionyl-L-cysteine
Not balanced or not checked.
Compounds:
- glutathione (MNXM490899; chebi:57925), C10H16N3O6S, charge -1, SMILES [NH3+][C@@H](CCC(=O)N[C@@H](CS)C(=O)NCC(=O)[O-])C(=O)[O-]
- S-sulfocysteine (MNXM732926; seedM:cpd03456)
- sulfate (MNXM58; chebi:16189), O4S, charge -2, SMILES O=S(=O)([O-])[O-]
- S-Glutathionyl-L-cysteine (MNXM5925; chebi:8959), C13H22N4O8S2, charge 0, SMILES N[C@@H](CCC(=O)N[C@@H](CSSC[C@H](N)C(=O)O)C(=O)NCC(=O)O)C(=O)O

The same reaction in each source database:
- ModelSEED: Sulfate + S-Glutathionyl-L-cysteine = GSH + S-sulfocysteine

Names: R04860; glutathione--CoA-glutathione transhydrogenase
EC numbers: 1.8.4.3 (glutathione--CoA-glutathione transhydrogenase)
Source identifiers: ModelSEED rxn06800
MetaNetX MNXR149009
